MYCN (MYCN proto-oncogene, bHLH transcription factor)
Homo sapiens, TRRUST v2

Content: regulatory links found by sentence-based text mining and checked by hand

Activated targets (19):
- CTSD (cathepsin D): PMID 18566016
- CDKN1A (cyclin dependent kinase inhibitor 1A): PMID 19885598
- HDAC2 (histone deacetylase 2): PMID 20697349
- NES (nestin): PMID 15117961
- MCM8 (minichromosome maintenance 8 homologous recombination repair factor): PMID 17826980
- ABCC1 (ATP binding cassette subfamily C member 1 (ABCC1 blood group)): PMID 10348353, 14737110, 7923112, 9516823
- MCM3 (minichromosome maintenance complex component 3): PMID 17826980
- BAX (BCL2 associated X, apoptosis regulator): PMID 19885598
- MCM5 (minichromosome maintenance complex component 5): PMID 17826980
- MCM4 (minichromosome maintenance complex component 4): PMID 17826980
- MCM10 (minichromosome maintenance 10 replication initiation factor): PMID 17826980
- CD44 (CD44 molecule (IN blood group)): PMID 19885598
- MCM7 (minichromosome maintenance complex component 7): PMID 17826980, 15668898
- MCM2 (minichromosome maintenance complex component 2): PMID 17826980
- EFNB3 (ephrin B3): PMID 19885598
- BIRC5 (baculoviral IAP repeat containing 5): PMID 22703967
- BMI1 (BMI1 proto-oncogene, polycomb ring finger): PMID 21856782
- MYBL2 (MYB proto-oncogene like 2): PMID 21304178
- MCM6 (minichromosome maintenance complex component 6): PMID 17826980

Repressed targets (11):
- NGFR (nerve growth factor receptor): PMID 21123453
- TP53INP1 (tumor protein p53 inducible nuclear protein 1): PMID 17495526
- MXI1 (MAX interactor 1, dimerization protein): PMID 24403858
- DKK3 (dickkopf Wnt signaling pathway inhibitor 3): PMID 18059033, 21796614
- SKP2 (S-phase kinase associated protein 2): PMID 17495526
- CIITA (class II major histocompatibility complex transactivator): PMID 12107114
- NTRK1 (neurotrophic receptor tyrosine kinase 1): PMID 21123453
- ABCB1 (ATP binding cassette subfamily B member 1): PMID 7923112
- CLU (clusterin): PMID 23362253
- LRRN3 (leucine rich repeat neuronal 3): PMID 21908575
- GRHL1 (grainyhead like transcription factor 1): PMID 24419085

Targets reported both ways (2):
- NDRG1 (N-myc downstream regulated 1): PMID 19322780, 11936845, 14734473, 23554972
- TP53 (tumor protein p53): PMID 19885598, 21862876

Targets, direction not stated (13):
- IFNG (interferon gamma): PMID 9570357
- MIR202 (microRNA 202): PMID 24337320
- HLA-G (major histocompatibility complex, class I, G): PMID 8895520
- DDB1 (damage specific DNA binding protein 1): PMID 12527763
- ID2 (inhibitor of DNA binding 2): PMID 12670915
- HMGA1 (high mobility group AT-hook 1): PMID 16166307
- CDKN1B (cyclin dependent kinase inhibitor 1B): PMID 16618721
- HLA-E (major histocompatibility complex, class I, E): PMID 8895520
- HLA-F (major histocompatibility complex, class I, F): PMID 8895520
- HLA-A (major histocompatibility complex, class I, A): PMID 8895520
- HLA-B (major histocompatibility complex, class I, B): PMID 8895520
- HLA-C (major histocompatibility complex, class I, C): PMID 8895520
- MDM2 (MDM2 proto-oncogene): PMID 15644444, 15927364
